IDH3A (Homo sapiens): relations recorded in HumanCyc
The pairs below are inferred automatically from reactions and complexes. Any citations are for those, not for the pair itself.

IDH3A catalyses a step that precedes the step catalysed by GLUD1 [PMID 429360, 753382, 4336621, 10601238, 11903050, 12054821 and 6 more]; GLUD2 [PMID 429360, 3368458, 4336621, 8207021, 10601238, 11903050 and 8 more]; GOT2 [PMID 754189, 1973834, 3346220, 4336621, 6930651, 7460273 and 12 more].